Hippo and hyperplasia – TEAD promotes mTORC1 activation post-injury
Hippo and hyperplasia – TEAD promotes mTORC1 activation post-injury. Allison C. Ostriker, et al. Circ Res. ;124(9):1282-1284. PMC7081792, F1

Following vascular injury, growth factor signaling induces PI3K/AKT signaling to activate mTORC1, promoting biosynthetic processes and cell growth, which are necessary for proliferation. Through as-of-yet undefined stimuli, injury results in increased expression of TEAD1, a transcription factor that acts with the Hippo pathway cofactors YAP/TAZ. Cross-talk between these two pathways has previously been shown: YAP increases miR-29 expression to repress PTEN, driving AKT/mTORC1 signaling; mTORC1-mediated repression of autophagy promotes YAP activity; and new work from Osman et. al. reveals that TEAD-mediated SLC1A5 expression increases glutamine transport and, subsequently, mTORC1 activity. Positive cross-talk between mTORC1 and YAP/TEAD1 converge to promote SMC proliferation and intimal hyperplasia. AA= amino acids; Rap.= Rapamycin.

Possible Homo sapiens genes, matched automatically to the figure's text: PTEN, MST1, LATS1, LATS2, RHEB, TEAD1, SLC1A5
